EC 2.4.1.164: galactosyl-N-acetylglucosaminylgalactosylglucosyl-ceramide beta-1,6-N-acetylglucosaminyltransferase (BRENDA)
Reaction: UDP-N-acetyl-D-glucosamine + D-galactosyl-(1->4)-N-acetyl-beta-D-glucosaminyl-(1->3)-beta-D-galactosyl-(1->4)-beta-D-glucosyl-(1<->1)-ceramide = UDP + N-acetyl-D-glucosaminyl-(1->6)-beta-D-galactosyl-(1->4)-N-acetyl-beta-D-glucosaminyl-(1->3)-beta-D-galactosyl-(1->4)-beta-D-glucosyl-(1<->1)-ceramide
Class: Transferases > Glycosyltransferases > Hexosyltransferases
Synonyms: acetylglucosaminyltransferase, uridine diphosphoacetylglucosamine-acetyllactosaminide beta1-->6-, uridine diphosphoacetylglucosamine-acetyllactosaminide beta1-->6-acetylglucosaminyltransferase